MNXR122315: reaction in the MetaNetX namespace

Reaction: a reduced two electron carrier + chloromethane = chloride + methane + Acceptor
Not balanced or not checked.
Compounds:
- a reduced two electron carrier (MNXM36; metacycM:Donor-H2), H4*, charge 0, SMILES [H][*]([H])([H])[H]
- chloromethane (MNXM5084; chebi:36014), CH3Cl, charge 0, SMILES [H]C([H])([H])Cl
- chloride (MNXM735978; chebi:17996), Cl, charge -1, SMILES [Cl-]
- methane (MNXM739586; chebi:16183), CH4, charge 0, SMILES [H]C([H])([H])[H]
- Acceptor (MNXM8975; keggC:C00028)

The same reaction in each source database:
- MetaCyc RXN-8410: methyl chloride + a reduced two electron carrier => methane + chloride + an oxidized electron carrier + H+
- ModelSEED rxn47553: Methyl chloride + Donor-H2 = H+ + Cl- + Methane + Acceptor
